Increase, Necrosis leads to Increased, Kidney Failure
Key event relationship 2465, AOP-Wiki
Upstream event: Increase, Necrosis
Downstream event: Increased, Kidney Failure

Part of:
- Oxidation and antagonism of reduced glutathione leading to mortality via acute renal failure (AOP 413)